Curated chemical-gene interactions, Comparative Toxicogenomics Database
Organism: Homo sapiens

The compound results in decreased expression of mRNA:
- ABCA11P, ABCA13, ABCC13, ACMSD, ACVRL1, ADAM20, ADRB3, AGBL4, AHNAK, AKT1, ALPI, AMTN, ANXA1, AP1S1, APOBEC1, APTX, ARFIP2, ARHGEF16, ASNSD1, ATF6B, B4GALNT4, BAG5, BIRC2, BMP5, BRSK1, BST2, C1orf87, CCDC144A, CCPG1, CCR4, CD22, CD3G, CDK10, CEACAM1, CENPQ, CLDN3, CLDND2, CLEC4C, CLMP, CNKSR2, COL17A1, COL24A1, COPS2, CPB1, CSE1L, CTNNAL1, DCAF13, DEK, DLX1, DMXL1, DNTTIP2, DOK4, DSPP, DYNLT3, EFNA3, EIF4E, ELANE, EPHA10, EXD1, FERRY3, FGF5, FGFR3, FIBCD1, FPGT, FRMPD4, FSAF1, GALNT1, GFOD1, GLE1, GMPR, GPR146, GPR26, GPR61, GSDMA, GUCY1A2, HARBI1, HIBCH, HLF, HMMR, HPS3, IL6ST, KARS1, KCNAB3, KCTD17, KLKB1, KTN1, LARP7, LILRB5, LRP6, LRRC4, MAFK, MAP7D2, MAPK8, MBNL1, MDFI, ME3, MFAP4, MIDN, MRPL30, MTREX, NCALD, NKX6-1, NLGN2, NOC3L, NOL11, NUDT10, OLFML1, OR51B4, OSBP2, OSTM1, PAH, PBK, PCNX3, PCSK4, PERM1, PEX5L, PIGQ, POU2F3, PRG2, PRICKLE3, PRIM1, PRMT2, PRPF40A, PRR18, PRRX1, PSMC6, PSMD3, PTX1, PUS7L, RAB6B, RASGEF1B, RB1CC1, RBM38, RECQL, RIMS2, RSBN1, SAA4, SCN10A, SCP2, SDC4, SEC62, SECTM1, SEPTIN7, SERPINA5, SIN3B, SLC17A2, SLC25A2, SLC35G5, SLC38A4, SMC6 (PMID 16595896)
- SMIM8, SNX10, SPATA25, ST18, STARD8, SUZ12, SYF2, SYMPK, TAF15, TAL1, TCF21, TCN1, TENT4B, THRB, TIE1, TIRAP, TMEM59L, TMX1, TIPE1, TOR4A, TRAM1, TRAM2, TREM1, TRMT10C, TTK, TULP3, TWF1, UBE2D4, UBE2E1, UBE2M, UNC5C, USP1, USP44, WNT10A, ZC3H15, ZDHHC20, ZFAND1, ZKSCAN8, ZMYND15, ZNF146, ZNF414, ZNF483, ZNF497, ZP2 (PMID 16595896)

The compound results in increased expression of mRNA:
- ACER3, AGAP3, APP, AQP1, ARL6IP5, BCL2A1, C1orf54, CA14, CAB39L, CCAR1, CCDC50, CD274, CDIN1, CEBPD, CEP192, CEP72, CIBAR1, CNIH1, COLQ, COQ10A, COQ8A, CPE, CPNE5, CTSZ, CYP26B1, CYTH3, CYTIP, DAGLA, DAZAP2, DLGAP4, DOCK4, DSTN, E2F3, E2F8, EIF5A2, EP300, EPHA4, ESAM, ESRP1, EXOC2, F10, FAM241A, FBN2, FBXO16, FGF12, FKBP10, FZD8, MND1, GNB1, GPR32, H1-1, H2AC14, H2AC6, HAND1, HINT3, HIP1, HNRNPH2, IL22RA1, INCENP, KDM4D, KLF5, KLHL13, KRT7, LRRC9, MAEA, MAGEC2, MAGEF1, MED14, MEX3B, NAA25, NDUFA1, NECTIN4, NFIL3, NFKBIE, ODAD2, OTX1, PABIR1, PAGR1, PARG, PDCL, PDHA1, PDLIM2, PGM2, PITPNB, PLAGL1, POGLUT2, PPP4R1, PRPS2, PRRC2C, PTMAP7, RAB3GAP1, RAD1, RASD1, RASSF3, SEC24B, SHCBP1, SOAT2, SPDYE1, SPP1, SPTLC1, SRSF2, SSX1, STX6, SWAP70, SYNCRIP, TMCO5A, TMEM217, TP53BP2, TPCN1, TSPAN8, TTC9, UBR7, UFD1, UTP11, YEATS2, ZNF438 (PMID 16595896)
- MT-CO1, FTH1, TYR (PMID 23738040)

The compound results in increased expression of protein:
- MT-CO1, FTH1, MC1R, TYR (PMID 23738040)

The compound results in decreased expression of protein:
- IL6 (PMID 12727023)

Effects on cell and tissue processes:
- the compound affects melanin metabolic process, in Epidermal Cells (PMID 28095579)
- the compound affects melanin metabolic process, in Melanocytes, Cells, Cultured (PMID 23738040)
- [the compound affects melanin metabolic process] which results in decreased abundance of Melanins, in Epidermal Cells (PMID 28095579)
- [the compound affects melanin metabolic process] which results in decreased abundance of Melanins, in Melanocytes, Cells, Cultured (PMID 23738040)
- the compound results in decreased pigment accumulation in tissues in response to UV light, in Epidermis (PMID 25337692)
- the compound results in decreased positive regulation of melanin biosynthetic process, in Epidermis (PMID 25337692)
- the compound affects regulation of ATP metabolic process, in Induced Pluripotent Stem Cells, Myocytes, Cardiac, Cells, Cultured (PMID 28940058)
- [the compound affects regulation of ATP metabolic process] which results in decreased abundance of Adenosine Triphosphate, in Induced Pluripotent Stem Cells, Myocytes, Cardiac, Cells, Cultured (PMID 28940058)

Compound: kojic acid (MeSH C011890)
